AT4G22750, DHHC-type zinc finger family protein (Arabidopsis thaliana)

Lipid-related gene in the LIPID MAPS Proteome Database (LMP011249). Gene ID 828372. UniProt Q94C49, F4JLZ5.

Synonyms: T12H17.2
Catalytic Activity: Palmitoyl-CoA + [protein]-L-cysteine = [protein]-S-palmitoyl-L-cysteine + CoA.
Similarity: Belongs to the DHHC palmitoyltransferase family.
Similarity: Contains 1 DHHC-type zinc finger.
Similarity: Contains DHHC-type zinc finger.
GO function: protein-cysteine S-palmitoyltransferase activity (IEA); zinc ion binding (IEA)
GO component: integral component of membrane (IEA)
Domains: Zinc finger, DHHC-type, palmitoyltransferase